Catalytic inhibitors of DNA topoisomerase II suppress the androgen receptor signaling and prostate cancer progression
Catalytic inhibitors of DNA topoisomerase II suppress the androgen receptor signaling and prostate cancer progression. Haolong Li, et al. Oncotarget. 2015 Aug 21;6(24):20474-20484. PMC4653019, Figure 6

. A diagram describes the mechanisms by which catalytic Topo II inhibitors and anti-AR agents block AR pathway in prostate cancer cells.

Automatic matches of the figure's words to Homo sapiens gene names (unchecked): AR
